Caption: Adrenal steroidogenesis pathway illustrating the sites of action for steroidogenic enzyme inhibitors.
Paper: Metyrapone: a management option for ectopic ACTH syndrome in small cell lung cancer treated with intravenous etoposide. Shaikh Irfan Aziz, et al. BMJ Case Rep. 2011;2011:bcr0420102917. PMC4545102, Figure 2
Pathway figure: Adrenal steroidogenesis pathway illustrating the sites of action for steroidogenic enzyme inhibitors
